Oxidopamine (part 2 of 2)
Rattus norvegicus, Comparative Toxicogenomics Database, MeSH D016627

- Melatonin inhibits the reaction [Oxidopamine results in increased apoptotic DNA fragmentation], in PC12 Cells (PMID 9551855, 9694399)
- Mimosine inhibits the reaction [Oxidopamine results in increased apoptotic DNA fragmentation], in PC12 Cells (PMID 9694399)
- olomoucine inhibits the reaction [Oxidopamine results in increased apoptotic DNA fragmentation], in PC12 Cells (PMID 9694399)
- Oxidopamine results in increased apoptotic DNA fragmentation, in PC12 Cells (PMID 9551855, 9694399)
- Vitamin E inhibits the reaction [Oxidopamine results in increased apoptotic DNA fragmentation], in PC12 Cells (PMID 9694399)
- Aphidicolin inhibits the reaction [Oxidopamine results in increased apoptotic process], in PC12 Cells (PMID 9694399)
- Ascorbic Acid inhibits the reaction [Oxidopamine results in increased apoptotic process], in PC12 Cells (PMID 9694399)
- Colchicine inhibits the reaction [Oxidopamine results in increased apoptotic process], in PC12 Cells (PMID 9694399)
- Desipramine inhibits the reaction [Oxidopamine results in increased apoptotic process], in PC12 Cells (PMID 10350640)
- Emodin inhibits the reaction [Oxidopamine results in increased apoptotic process], in PC12 Cells (PMID 34971761)
- Melatonin inhibits the reaction [Oxidopamine results in increased apoptotic process], in PC12 Cells (PMID 9551855, 9694399)
- Mimosine inhibits the reaction [Oxidopamine results in increased apoptotic process], in PC12 Cells (PMID 9694399)
- MIR107 mRNA affects the reaction [Oxidopamine affects apoptotic process], in PC12 Cells (PMID 31778666)
- olomoucine inhibits the reaction [Oxidopamine results in increased apoptotic process], in PC12 Cells (PMID 9694399)
- Oxidopamine affects apoptotic process, in PC12 Cells (PMID 31778666)
- Oxidopamine results in increased apoptotic process, in PC12 Cells (PMID 10082807, 10350640, 34971761)
- PDCD10 protein affects the reaction [MIR107 mRNA affects the reaction [Oxidopamine affects apoptotic process]], in PC12 Cells (PMID 31778666)
- PDCD10 protein affects the reaction [Oxidopamine affects apoptotic process], in PC12 Cells (PMID 31778666)
- Vitamin E inhibits the reaction [Oxidopamine results in increased apoptotic process], in PC12 Cells (PMID 9694399)
- Oxidopamine affects calcium ion homeostasis, in Substantia Nigra (PMID 34302886)
- Oxidopamine affects calcium ion homeostasis, in Corpus Striatum (PMID 34302886)
- [Oxidopamine affects calcium ion homeostasis] which results in increased abundance of Calcium, in Substantia Nigra (PMID 34302886)
- [Oxidopamine affects calcium ion homeostasis] which results in increased abundance of Calcium, in Corpus Striatum (PMID 34302886)
- Resveratrol inhibits the reaction [[Oxidopamine affects calcium ion homeostasis] which results in increased abundance of Calcium], in Substantia Nigra (PMID 34302886)
- Resveratrol inhibits the reaction [[Oxidopamine affects calcium ion homeostasis] which results in increased abundance of Calcium], in Corpus Striatum (PMID 34302886)
- Oxidopamine results in decreased canonical glycolysis, in PC12 Cells (PMID 39233265)
- oxyphylla A inhibits the reaction [Oxidopamine results in decreased canonical glycolysis], in PC12 Cells (PMID 39233265)
- Acetylcysteine inhibits the reaction [Oxidopamine results in increased cell death], in Embryonic Structures, Neurons, Cells, Cultured (PMID 12686375)
- Atorvastatin inhibits the reaction [Oxidopamine results in increased cell death], in Hippocampus (PMID 27647473)
- Atorvastatin inhibits the reaction [Oxidopamine results in increased cell death], in Cerebral Cortex (PMID 27647473)
- Atorvastatin inhibits the reaction [Oxidopamine results in increased cell death], in Neostriatum (PMID 27647473)
- Dizocilpine Maleate inhibits the reaction [Oxidopamine results in increased cell death], in Hippocampus (PMID 27647473)
- Dizocilpine Maleate inhibits the reaction [Oxidopamine results in increased cell death], in Cerebral Cortex (PMID 27647473)
- Dizocilpine Maleate inhibits the reaction [Oxidopamine results in increased cell death], in Neostriatum (PMID 27647473)
- magnolol inhibits the reaction [Oxidopamine results in increased cell death], in PC12 Cells (PMID 31708532)
- manganese(III)-tetrakis(4-benzoic acid)porphyrin inhibits the reaction [Oxidopamine results in increased cell death], in Embryonic Structures, Neurons, Cells, Cultured (PMID 12686375)
- Oxidopamine promotes the reaction [Auranofin results in increased cell death], in Dopaminergic Neurons, Cell Line (PMID 23226354)
- Oxidopamine results in increased cell death, in Embryonic Structures, Neurons, Cells, Cultured (PMID 12686375)
- Oxidopamine results in increased cell death, in Dopaminergic Neurons, Cell Line (PMID 23226354)
- Oxidopamine results in increased cell death, in Cerebral Cortex (PMID 27647473)
- Oxidopamine results in increased cell death, in Hippocampus (PMID 27647473)
- Oxidopamine results in increased cell death, in Neostriatum (PMID 27647473)
- Oxidopamine results in increased cell death, in Dopaminergic Neurons (PMID 22041943)
- Oxidopamine results in increased cell death, in Embryo, Mammalian, Mesencephalon, Dopaminergic Neurons, Cells, Cultured (PMID 26687234)
- Oxidopamine results in increased cell death, in PC12 Cells (PMID 31708532, 39233265)
- oxyphylla A inhibits the reaction [Oxidopamine results in increased cell death], in PC12 Cells (PMID 39233265)
- TXNRD2 mutant form promotes the reaction [Oxidopamine results in increased cell death], in Dopaminergic Neurons, Cell Line (PMID 23226354)
- UCP0054278 inhibits the reaction [Oxidopamine results in increased cell death], in Dopaminergic Neurons (PMID 22041943)
- mangiferin inhibits the reaction [Oxidopamine results in increased cell killing], in Mesencephalon, Cells, Cultured (PMID 23087136)
- Oxidopamine results in increased cell killing, in Mesencephalon, Cells, Cultured (PMID 23087136)
- Atorvastatin inhibits the reaction [Oxidopamine results in decreased cell population proliferation], in Cerebral Cortex (PMID 27647473)
- Atorvastatin inhibits the reaction [Oxidopamine results in decreased cell population proliferation], in Hippocampus (PMID 27647473)
- Atorvastatin inhibits the reaction [Oxidopamine results in decreased cell population proliferation], in Neostriatum (PMID 27647473)
- Decitabine promotes the reaction [Oxidopamine results in decreased cell population proliferation], in Mesencephalon, Neurons, Cell Line, Transformed (PMID 23441691)
- Dizocilpine Maleate inhibits the reaction [Oxidopamine results in decreased cell population proliferation], in Cerebral Cortex (PMID 27647473)
- Dizocilpine Maleate inhibits the reaction [Oxidopamine results in decreased cell population proliferation], in Hippocampus (PMID 27647473)
- Dizocilpine Maleate inhibits the reaction [Oxidopamine results in decreased cell population proliferation], in Neostriatum (PMID 27647473)
- Oxidopamine results in decreased cell population proliferation, in Colon (PMID 407708)
- Oxidopamine results in decreased cell population proliferation, in Mesencephalon, Neurons, Cell Line, Transformed (PMID 23441691)
- Oxidopamine results in decreased cell population proliferation, in Cerebral Cortex (PMID 27647473)
- Oxidopamine results in decreased cell population proliferation, in Hippocampus (PMID 27647473)
- Oxidopamine results in decreased cell population proliferation, in Neostriatum (PMID 27647473)
- Emodin inhibits the reaction [Oxidopamine results in decreased cellular metabolic process], in PC12 Cells (PMID 34971761)
- MIR107 mRNA affects the reaction [Oxidopamine affects cellular metabolic process], in PC12 Cells (PMID 31778666)
- N-(2-(4-bromocinnamylamino)ethyl)-5-isoquinolinesulfonamide inhibits the reaction [oxyphylla A inhibits the reaction [Oxidopamine results in decreased cellular metabolic process]], in PC12 Cells (PMID 39233265)
- Oxidopamine affects cellular metabolic process, in PC12 Cells (PMID 31778666)
- Oxidopamine results in decreased cellular metabolic process, in PC12 Cells (PMID 34971761, 39233265)
- oxyphylla A inhibits the reaction [Oxidopamine results in decreased cellular metabolic process], in PC12 Cells (PMID 39233265)
- PDCD10 protein affects the reaction [MIR107 mRNA affects the reaction [Oxidopamine affects cellular metabolic process]], in PC12 Cells (PMID 31778666)
- PDCD10 protein affects the reaction [Oxidopamine affects cellular metabolic process], in PC12 Cells (PMID 31778666)
- PKM protein affects the reaction [Emodin inhibits the reaction [Oxidopamine results in decreased cellular metabolic process]], in PC12 Cells (PMID 34971761)
- PKM protein affects the reaction [Oxidopamine results in decreased cellular metabolic process], in PC12 Cells (PMID 34971761)
- Oxidopamine results in decreased dendrite extension, in Corpus Striatum (PMID 34302886)
- Resveratrol inhibits the reaction [Oxidopamine results in decreased dendrite extension], in Corpus Striatum (PMID 34302886)
- Oxidopamine affects dopamine metabolic process, in Substantia Nigra (PMID 34302886)
- Oxidopamine affects dopamine metabolic process, in Corpus Striatum (PMID 34302886)
- [Oxidopamine affects dopamine metabolic process] which results in decreased abundance of Dopamine, in Substantia Nigra (PMID 34302886)
- [Oxidopamine affects dopamine metabolic process] which results in decreased abundance of Dopamine, in Corpus Striatum (PMID 34302886)
- Resveratrol inhibits the reaction [[Oxidopamine affects dopamine metabolic process] which results in decreased abundance of Dopamine], in Substantia Nigra (PMID 34302886)
- Resveratrol inhibits the reaction [[Oxidopamine affects dopamine metabolic process] which results in decreased abundance of Dopamine], in Corpus Striatum (PMID 34302886)
- Oxidopamine inhibits the reaction [Dopamine results in decreased excitatory postsynaptic potential], in Nucleus Accumbens, Neurons, Afferent, Synapses (PMID 8774428)
- 2-chloro-5-hydroxyphenylglycine affects the reaction [[GOPC protein affects the susceptibility to Oxidopamine] which affects exploration behavior] (PMID 33571554)
- 6-methyl-2-(phenylethynyl)pyridine affects the reaction [[GOPC protein affects the susceptibility to Oxidopamine] which affects exploration behavior] (PMID 33571554)
- [GOPC protein affects the susceptibility to Oxidopamine] which affects exploration behavior (PMID 33571554)
- Oxidopamine affects exploration behavior (PMID 33571554)
- Emodin inhibits the reaction [[Oxidopamine affects glutathione metabolic process] which results in decreased abundance of Glutathione], in PC12 Cells (PMID 34971761)
- Oxidopamine affects glutathione metabolic process, in Substantia Nigra (PMID 34302886)
- Oxidopamine affects glutathione metabolic process, in Corpus Striatum (PMID 34302886)
- Oxidopamine affects glutathione metabolic process, in PC12 Cells (PMID 34971761)
- [Oxidopamine affects glutathione metabolic process] which results in decreased abundance of Glutathione, in Substantia Nigra (PMID 34302886)
- [Oxidopamine affects glutathione metabolic process] which results in decreased abundance of Glutathione, in Corpus Striatum (PMID 34302886)
- [Oxidopamine affects glutathione metabolic process] which results in decreased abundance of Glutathione, in PC12 Cells (PMID 34971761)
- Resveratrol inhibits the reaction [[Oxidopamine affects glutathione metabolic process] which results in decreased abundance of Glutathione], in Substantia Nigra (PMID 34302886)
- Resveratrol inhibits the reaction [[Oxidopamine affects glutathione metabolic process] which results in decreased abundance of Glutathione], in Corpus Striatum (PMID 34302886)
- Oxidopamine results in decreased iron ion export across plasma membrane, in Mesencephalon, Neurons, Cells, Cultured (PMID 19913091)
- Emodin inhibits the reaction [Oxidopamine results in increased lactate dehydrogenase activity], in PC12 Cells, Extracellular Fluid (PMID 34971761)
- Oxidopamine results in increased lactate dehydrogenase activity, in PC12 Cells, Extracellular Fluid (PMID 34971761)
- Oxidopamine results in decreased learning (PMID 7464455)
- Oxidopamine affects lipid catabolic process, in Substantia Nigra (PMID 34302886)
- Oxidopamine affects lipid catabolic process, in Corpus Striatum (PMID 34302886)
- [Oxidopamine affects lipid catabolic process] which results in increased abundance of Malondialdehyde, in Substantia Nigra (PMID 34302886)
- [Oxidopamine affects lipid catabolic process] which results in increased abundance of Malondialdehyde, in Corpus Striatum (PMID 34302886)
- Resveratrol inhibits the reaction [[Oxidopamine affects lipid catabolic process] which results in increased abundance of Malondialdehyde], in Substantia Nigra (PMID 34302886)
- Resveratrol inhibits the reaction [[Oxidopamine affects lipid catabolic process] which results in increased abundance of Malondialdehyde], in Corpus Striatum (PMID 34302886)
- Oxidopamine results in increased lipid oxidation, in Basal Ganglia (PMID 25446857)
- [Oxidopamine results in increased positive regulation of reactive oxygen species biosynthetic process] which results in increased lipid oxidation, in Substantia Nigra, Neurons (PMID 28802652)
- [[Oxidopamine results in increased positive regulation of reactive oxygen species biosynthetic process] which results in increased lipid oxidation] which results in increased abundance of Malondialdehyde, in Substantia Nigra, Neurons (PMID 28802652)
- salvin inhibits the reaction [Oxidopamine results in increased lipid oxidation], in Basal Ganglia (PMID 25446857)
- 2-chloro-5-hydroxyphenylglycine affects the reaction [[GOPC protein affects the susceptibility to Oxidopamine] which affects locomotion] (PMID 33571554)
- 6-methyl-2-(phenylethynyl)pyridine affects the reaction [[GOPC protein affects the susceptibility to Oxidopamine] which affects locomotion] (PMID 33571554)
- [GOPC protein affects the susceptibility to Oxidopamine] which affects locomotion (PMID 33571554)
- Oxidopamine affects locomotion (PMID 33571554)
- Oxidopamine affects locomotion involved in locomotory behavior (PMID 22041943)
- Oxidopamine results in decreased maintenance of blood-brain barrier, in Substantia Nigra (PMID 24486959)
- Oxidopamine results in decreased maintenance of blood-brain barrier, in Corpus Striatum (PMID 24486959)
- Dopamine deficiency inhibits the reaction [Oxidopamine results in increased microglial cell activation], in Substantia Nigra, Microglia (PMID 24486959)
- Oxidopamine results in increased microglial cell activation, in Substantia Nigra, Microglia (PMID 24486959)
- Oxidopamine results in increased microglial cell activation, in Corpus Striatum, Microglia (PMID 24486959)
- Emodin inhibits the reaction [[Oxidopamine affects mitochondrial calcium ion homeostasis] which results in increased abundance of Calcium], in PC12 Cells, Mitochondria (PMID 34971761)
- Oxidopamine affects mitochondrial calcium ion homeostasis, in PC12 Cells, Mitochondria (PMID 34971761)
- [Oxidopamine affects mitochondrial calcium ion homeostasis] which results in increased abundance of Calcium, in PC12 Cells, Mitochondria (PMID 34971761)
- Emodin inhibits the reaction [[Oxidopamine affects regulation of mitochondrial membrane potential] which results in increased mitochondrial depolarization], in PC12 Cells, Mitochondria (PMID 34971761)
- Emodin inhibits the reaction [Oxidopamine results in increased mitochondrial depolarization], in PC12 Cells, Mitochondria (PMID 34971761)
- [Oxidopamine affects regulation of mitochondrial membrane potential] which results in increased mitochondrial depolarization, in PC12 Cells, Mitochondria (PMID 34971761)
- Oxidopamine results in increased mitochondrial depolarization, in PC12 Cells, Mitochondria (PMID 34971761)
- N-(2-(4-bromocinnamylamino)ethyl)-5-isoquinolinesulfonamide inhibits the reaction [oxyphylla A inhibits the reaction [Oxidopamine results in decreased mitochondrial DNA replication]], in PC12 Cells (PMID 39233265)
- Oxidopamine results in decreased mitochondrial DNA replication, in PC12 Cells (PMID 39233265)
- oxyphylla A inhibits the reaction [Oxidopamine results in decreased mitochondrial DNA replication], in PC12 Cells (PMID 39233265)
- Emodin inhibits the reaction [Oxidopamine results in increased mitochondrial fission], in PC12 Cells (PMID 34971761)
- Oxidopamine results in increased mitochondrial fission, in PC12 Cells (PMID 34971761)
- Oxidopamine results in decreased NADH dehydrogenase (ubiquinone) activity, in Substantia Nigra, Mitochondria (PMID 34302886)
- Oxidopamine results in decreased NADH dehydrogenase (ubiquinone) activity, in Corpus Striatum, Mitochondria (PMID 34302886)
- Resveratrol inhibits the reaction [Oxidopamine results in decreased NADH dehydrogenase (ubiquinone) activity], in Substantia Nigra, Mitochondria (PMID 34302886)
- Resveratrol inhibits the reaction [Oxidopamine results in decreased NADH dehydrogenase (ubiquinone) activity], in Corpus Striatum, Mitochondria (PMID 34302886)
- Oxidopamine results in increased negative regulation of ATP biosynthetic process, in Mesencephalon, Dopaminergic Neurons, Cells, Cultured (PMID 31022188)
- [Oxidopamine results in increased positive regulation of reactive oxygen species biosynthetic process] which results in increased negative regulation of superoxide dismutase activity, in Substantia Nigra, Neurons (PMID 28802652)
- Oxidopamine results in decreased neuron projection arborization, in Embryo, Mammalian, Mesencephalon, Dopaminergic Neurons, Cells, Cultured (PMID 26687234)
- PNOC protein promotes the reaction [Oxidopamine results in decreased neuron projection arborization], in Embryo, Mammalian, Mesencephalon, Dopaminergic Neurons, Cells, Cultured (PMID 26687234)
- Oxidopamine results in decreased neuron projection extension, in Embryo, Mammalian, Mesencephalon, Dopaminergic Neurons, Cells, Cultured (PMID 26687234)
- PNOC protein promotes the reaction [Oxidopamine results in decreased neuron projection extension], in Embryo, Mammalian, Mesencephalon, Dopaminergic Neurons, Cells, Cultured (PMID 26687234)
- Oxidopamine affects nitrate metabolic process, in Substantia Nigra (PMID 34302886)
- Oxidopamine affects nitrate metabolic process, in Corpus Striatum (PMID 34302886)
- [Oxidopamine affects nitrate metabolic process] which results in increased abundance of Nitrites, in Substantia Nigra (PMID 34302886)
- [Oxidopamine affects nitrate metabolic process] which results in increased abundance of Nitrites, in Corpus Striatum (PMID 34302886)
- Resveratrol inhibits the reaction [[Oxidopamine affects nitrate metabolic process] which results in increased abundance of Nitrites], in Substantia Nigra (PMID 34302886)
- Resveratrol inhibits the reaction [[Oxidopamine affects nitrate metabolic process] which results in increased abundance of Nitrites], in Corpus Striatum (PMID 34302886)
- Oxidopamine results in increased peptidase activator activity involved in apoptotic process, in Mesencephalon, Dopaminergic Neurons, Cells, Cultured (PMID 31022188)
- 3-methyladenine inhibits the reaction [Oxidopamine results in increased positive regulation of autophagosome assembly], in Substantia Nigra, Neurons (PMID 28802652)
- MDL 201053 inhibits the reaction [Oxidopamine results in increased positive regulation of autophagosome assembly], in Substantia Nigra, Neurons (PMID 28802652)
- Oxidopamine results in increased positive regulation of autophagosome assembly, in Substantia Nigra, Neurons (PMID 28802652)
- [[Oxidopamine results in increased positive regulation of reactive oxygen species biosynthetic process] which results in increased positive regulation of protein kinase B signaling] which results in increased positive regulation of autophagy, in Substantia Nigra, Neurons (PMID 28802652)
- Oxidopamine results in increased positive regulation of cell death, in Substantia Nigra, Astrocytes (PMID 24486959)
- Oxidopamine results in increased positive regulation of cell death, in Corpus Striatum, Astrocytes (PMID 24486959)
- GBR 13069 inhibits the reaction [Oxidopamine results in increased positive regulation of hydrogen peroxide biosynthetic process], in Pars Compacta (PMID 34958835)
- Oxidopamine results in increased positive regulation of hydrogen peroxide biosynthetic process, in Pars Compacta (PMID 34958835)
- Oxidopamine results in increased positive regulation of JNK cascade, in Basal Ganglia (PMID 25446857)
- salvin inhibits the reaction [Oxidopamine results in increased positive regulation of JNK cascade], in Basal Ganglia (PMID 25446857)
- Oxidopamine results in increased positive regulation of Lewy body formation, in Mesencephalon, Dopaminergic Neurons, Cells, Cultured (PMID 31022188)
- Dopamine deficiency inhibits the reaction [Oxidopamine results in increased positive regulation of macrophage chemotaxis], in Substantia Nigra, Macrophages (PMID 24486959)
- Oxidopamine results in increased positive regulation of macrophage chemotaxis, in Substantia Nigra, Macrophages (PMID 24486959)
- 3-methyladenine inhibits the reaction [Oxidopamine results in increased positive regulation of neuron apoptotic process], in Substantia Nigra, Neurons (PMID 28802652)
- MDL 201053 inhibits the reaction [Oxidopamine results in increased positive regulation of neuron apoptotic process], in Substantia Nigra, Neurons (PMID 28802652)
- Oxidopamine results in increased positive regulation of neuron apoptotic process, in Substantia Nigra, Neurons (PMID 28802652)
- 6-Cyano-7-nitroquinoxaline-2,3-dione inhibits the reaction [Oxidopamine results in increased positive regulation of neuron death], in Pars Compacta, Dopaminergic Neurons (PMID 34958835)
- Edetic Acid inhibits the reaction [Oxidopamine results in increased positive regulation of neuron death], in Pars Compacta, Dopaminergic Neurons (PMID 34958835)
- [Fluorescent Dyes binds to Hydrogen Peroxide] inhibits the reaction [Oxidopamine results in increased positive regulation of neuron death], in Pars Compacta, Dopaminergic Neurons (PMID 34958835)
- GBR 13069 inhibits the reaction [Oxidopamine results in increased positive regulation of neuron death], in Pars Compacta, Dopaminergic Neurons (PMID 34958835)
- Glyburide inhibits the reaction [sodium bisulfide inhibits the reaction [Oxidopamine results in increased positive regulation of neuron death]], in Substantia Nigra, Dopaminergic Neurons (PMID 33961902)
- Oxidopamine results in increased positive regulation of neuron death, in Substantia Nigra, Dopaminergic Neurons (PMID 33961902)
- Oxidopamine results in increased positive regulation of neuron death, in Mesencephalon, Dopaminergic Neurons, Cells, Cultured (PMID 31022188)
- Oxidopamine results in increased positive regulation of neuron death, in Pars Compacta, Dopaminergic Neurons (PMID 34958835)
- sodium bisulfide inhibits the reaction [Oxidopamine results in increased positive regulation of neuron death], in Substantia Nigra, Dopaminergic Neurons (PMID 33961902)
- ZnAF-2 inhibits the reaction [Oxidopamine results in increased positive regulation of neuron death], in Pars Compacta, Dopaminergic Neurons (PMID 34958835)
- Oxidopamine results in increased positive regulation of p38MAPK cascade, in Basal Ganglia (PMID 25446857)
- salvin inhibits the reaction [Oxidopamine results in increased positive regulation of p38MAPK cascade], in Basal Ganglia (PMID 25446857)
- Oxidopamine results in decreased positive regulation of protein kinase B signaling, in Substantia Nigra, Neurons (PMID 28802652)
- [Oxidopamine results in decreased positive regulation of protein kinase B signaling] which results in decreased phosphorylation of MTOR protein, in Substantia Nigra, Neurons (PMID 28802652)
- [Oxidopamine results in decreased positive regulation of protein kinase B signaling] which results in decreased phosphorylation of RPS6KB1 protein, in Substantia Nigra, Neurons (PMID 28802652)
- [Oxidopamine results in increased positive regulation of reactive oxygen species biosynthetic process] which results in increased positive regulation of protein kinase B signaling, in Substantia Nigra, Neurons (PMID 28802652)
- [[Oxidopamine results in increased positive regulation of reactive oxygen species biosynthetic process] which results in increased positive regulation of protein kinase B signaling] which results in increased phosphorylation of MTOR protein, in Substantia Nigra, Neurons (PMID 28802652)
- [[Oxidopamine results in increased positive regulation of reactive oxygen species biosynthetic process] which results in increased positive regulation of protein kinase B signaling] which results in increased phosphorylation of RPS6KB1 protein, in Substantia Nigra, Neurons (PMID 28802652)
- Oxidopamine results in increased positive regulation of reactive oxygen species biosynthetic process, in Substantia Nigra, Neurons (PMID 28802652)
- Oxidopamine results in increased positive regulation of reactive oxygen species biosynthetic process, in Mesencephalon, Dopaminergic Neurons, Cells, Cultured (PMID 31022188)
- Atorvastatin inhibits the reaction [Oxidopamine results in increased reactive oxygen species biosynthetic process], in Hippocampus (PMID 27647473)
- Atorvastatin inhibits the reaction [Oxidopamine results in increased reactive oxygen species biosynthetic process], in Neostriatum (PMID 27647473)
- Dizocilpine Maleate inhibits the reaction [Oxidopamine results in increased reactive oxygen species biosynthetic process], in Cerebral Cortex (PMID 27647473)
- Dizocilpine Maleate inhibits the reaction [Oxidopamine results in increased reactive oxygen species biosynthetic process], in Hippocampus (PMID 27647473)
- MIR107 mRNA affects the reaction [Oxidopamine affects reactive oxygen species biosynthetic process], in PC12 Cells (PMID 31778666)
- Oxidopamine affects reactive oxygen species biosynthetic process, in PC12 Cells (PMID 31778666)
- Oxidopamine results in increased reactive oxygen species biosynthetic process, in Hippocampus (PMID 27647473)
- Oxidopamine results in increased reactive oxygen species biosynthetic process, in Cerebral Cortex (PMID 27647473)
- Oxidopamine results in increased reactive oxygen species biosynthetic process, in Neostriatum (PMID 27647473)
- Atorvastatin inhibits the reaction [Oxidopamine affects regulation of mitochondrial membrane potential], in Cerebral Cortex (PMID 27647473)
- Dizocilpine Maleate inhibits the reaction [Oxidopamine affects regulation of mitochondrial membrane potential], in Cerebral Cortex (PMID 27647473)
- Dizocilpine Maleate inhibits the reaction [Oxidopamine affects regulation of mitochondrial membrane potential], in Neostriatum (PMID 27647473)
- Oxidopamine affects regulation of mitochondrial membrane potential, in Cerebral Cortex (PMID 27647473)
- Oxidopamine affects regulation of mitochondrial membrane potential, in Neostriatum (PMID 27647473)
- Oxidopamine affects regulation of mitochondrial membrane potential, in PC12 Cells, Mitochondria (PMID 34971761, 39233265)
- oxyphylla A inhibits the reaction [Oxidopamine affects regulation of mitochondrial membrane potential], in PC12 Cells, Mitochondria (PMID 39233265)
- Oxidopamine inhibits the reaction [Cocaine results in increased vasoconstriction], in Carotid Arteries (PMID 10433872)
- Oxidopamine inhibits the reaction [Nicotine results in increased vasodilation], in Mesenteric Arteries (PMID 10882393)
- 6-Cyano-7-nitroquinoxaline-2,3-dione inhibits the reaction [Oxidopamine results in decreased zinc ion homeostasis], in Pars Compacta (PMID 34958835)
- 6-Cyano-7-nitroquinoxaline-2,3-dione inhibits the reaction [[Oxidopamine results in decreased zinc ion homeostasis] which results in increased abundance of Zinc], in Pars Compacta (PMID 34958835)
- Oxidopamine results in decreased zinc ion homeostasis, in Pars Compacta (PMID 34958835)
- [Oxidopamine results in decreased zinc ion homeostasis] which results in increased abundance of Zinc, in Pars Compacta (PMID 34958835)
